MNXR159519: Malonyl CoAacyl carrier protein S malonyltransferase

Reaction: Acyl carrier Protein + malonyl-CoA = Malonyl acyl carrier protein + CoA
Not balanced or not checked.

The same reaction in each source database:
- BiGG MACPMT (Malonyl CoAacyl carrier protein S malonyltransferase): Coenzyme A + Malonyl acyl carrier protein = Malonyl CoA C24H33N7O19P3S + Acyl carrier Protein
